Fomepizole
Mus musculus, Comparative Toxicogenomics Database, MeSH D000077604

Fomepizole results in decreased activity of protein:
- Adh1 (PMID 7943667)
- Cyp2e1 (PMID 40323313)

Fomepizole binds to protein:
- Mapk8, Mapk9 (PMID 30903181)

Interactions in context:
- Fomepizole inhibits the reaction [Acetaminophen affects the localization of AIFM1 protein] (PMID 29739258)
- Fomepizole inhibits the reaction [Acetaminophen affects the localization of BAX protein] (PMID 29739258)
- Fomepizole inhibits the reaction [Acetaminophen results in increased cleavage of CASP12 protein] (PMID 38042273)
- Fomepizole inhibits the reaction [Ethanol results in increased expression of CCN2 mRNA] (PMID 19280452)
- Fomepizole inhibits the reaction [Ethanol results in increased expression of CCN2 protein] (PMID 19280452)
- [Fomepizole results in decreased activity of CYP2E1 protein] which results in decreased uptake of vinyl fluoride (PMID 9073601)
- Fomepizole inhibits the reaction [Acetaminophen results in increased expression of DDIT3 protein] (PMID 38042273)
- Fomepizole inhibits the reaction [Acetaminophen affects the localization of DIABLO protein] (PMID 29739258)
- Fomepizole inhibits the reaction [Acetaminophen results in increased activity of GPT protein] (PMID 29739258, 38042273, 38551724)
- Fomepizole inhibits the reaction [leupeptin promotes the reaction [Acetaminophen results in increased activity of GPT protein]] (PMID 33458793)
- Fomepizole inhibits the reaction [Acetaminophen results in increased expression of LCN2 protein] (PMID 38042273)
- Fomepizole inhibits the reaction [Ethanol results in increased lipidation of MAP1LC3B protein] (PMID 24492484)
- Fomepizole inhibits the reaction [Ethanol results in decreased phosphorylation of MAPK1 protein] (PMID 18317950)
- Fomepizole inhibits the reaction [Ethanol results in decreased phosphorylation of MAPK3 protein] (PMID 18317950)
- Fomepizole inhibits the reaction [Acetaminophen results in increased phosphorylation of and affects the localization of MAPK8 protein] (PMID 29739258, 30903181)

Effects on cell and tissue processes:
- Fomepizole inhibits the reaction [Acetaminophen results in increased apoptotic process], in Liver (PMID 38551724)
- Fomepizole inhibits the reaction [Acetaminophen results in increased cellular response to DNA damage stimulus], in Liver, Cell Nucleus (PMID 29739258)
- Fomepizole inhibits the reaction [Ethanol results in decreased glutathione biosynthetic process], in Hepatocytes, Cells, Cultured (PMID 16540368)
- Fomepizole inhibits the reaction [[Acetaminophen affects glutathione metabolic process] results in decreased abundance of [Glutathione co-treated with Glutathione Disulfide]], in Liver (PMID 29739258)
- Fomepizole inhibits the reaction [Ethanol results in increased lipid catabolic process], in Hepatocytes, Cells, Cultured (PMID 16540368)
- Fomepizole inhibits the reaction [Acetaminophen results in increased necrotic cell death], in Liver (PMID 29739258, 38551724)
- Fomepizole inhibits the reaction [Acetaminophen results in increased positive regulation of apoptotic process], in Kidney, Kidney Tubules, Proximal (PMID 38042273)
- Fomepizole inhibits the reaction [Acetaminophen results in increased positive regulation of necrotic cell death], in Liver (PMID 30903181, 38042273)
- Fomepizole inhibits the reaction [Cisplatin results in increased positive regulation of necrotic cell death], in Kidney, Kidney Tubules (PMID 40323313)
- Fomepizole inhibits the reaction [[Acetaminophen affects response to paracetamol] which results in increased abundance of 3-(glutathion-S-yl)acetaminophen], in Liver (PMID 29739258)
- Fomepizole inhibits the reaction [[Acetaminophen affects response to paracetamol] which results in increased abundance of acetaminophen-cysteine conjugate], in Liver (PMID 29739258)
- Fomepizole inhibits the reaction [[Acetaminophen affects response to paracetamol] which results in increased abundance of acetaminophen sulfate ester], in Liver (PMID 29739258)
- Fomepizole inhibits the reaction [Ethanol affects S-adenosylmethionine biosynthetic process], in Hepatocytes, Cells, Cultured (PMID 16540368)
